Reaction: (13S)-hydroperoxy-(9Z,11E,15Z)-octadecatrienoate (MNXM732341) = etherolenate (MNXM8594) + H2O (WATER)
Mass and charge balanced.
Compounds:
- (13S)-hydroperoxy-(9Z,11E,15Z)-octadecatrienoate (MNXM732341; chebi:58757), C18H29O4, charge -1, SMILES CC/C=C\C[C@@H](/C=C/C=C\CCCCCCCC(=O)[O-])OO
- etherolenate (MNXM8594; chebi:229758), C18H27O3, charge -1, SMILES CC/C=C\C=C\O/C=C/C=C\CCCCCCCC(=O)[O-]
- H2O (WATER; mnx:WATER), H2O, charge 0, SMILES [H]O[H]

The same reaction in each source database:
- KEGG: 13(S)-HPOT <=> Etherolenic acid + H2O
- MetaCyc: 13(S)-HpOTre => etherolenate + H2O
- Rhea: (13S)-hydroperoxy-(9Z,11E,15Z)-octadecatrienoate = etherolenate + H2O
- ModelSEED: 13(S)-HPOT = H2O + Etherolenic acid

Names: R07871; etheroleic acid synthase
EC numbers: 4.2.1.183 (etheroleic acid synthase); 4.2.1.M18
Source identifiers: KEGG R07871, MetaCyc RXN-19662, Rhea 79271, ModelSEED rxn07661
MetaNetX MNXR111454
